References for The Helical Folded Na+ NanoPore (HFS-NP) Family (TC 1.D.306)
============================================================

Zhang, L., J. Tian, Z. Lin, and Z. Dong. (2024). Efficient Sodium Transmembrane Permeation through Helically Folded Nanopores with Natural Channel-Like Ion Selectivity. J. Am. Chem. Soc. 146: 8500-8507.